MNXR115005: thiosulfate dehydrogenase (quinone)

Reaction: 2 thiosulfate + a quinone = tetrathionate + a quinol
Mass and charge balanced.
Compounds:
- thiosulfate (MNXM1094289; chebi:33542), HO3S2, charge -1, SMILES [H]SS(=O)(=O)[O-]
- a quinone (MNXM2499; metacycM:Quinones), C6O2*4, charge 0, SMILES [*]C1=C([*])C(=O)C([*])=C([*])C1=O
- tetrathionate (MNXM1781; chebi:15226), O6S4, charge -2, SMILES O=S(=O)([O-])SSS(=O)(=O)[O-]
- a quinol (MNXM4100; metacycM:Reduced-Quinones), C6H2O2*4, charge 0, SMILES [*]C1=C([*])C(O)=C([*])C([*])=C1O
EC numbers: 1.8.5.2 (thiosulfate dehydrogenase (quinone))

The same reaction in each source database:
- MetaCyc 1.8.5.2-RXN: 2 thiosulfate + a quinone => tetrathionate + a quinol
